Regulatory module: Module M20.29: negative regulation of secondary metabolite biosynthetic process
Species: Pseudomonas aeruginosa PAO1
Database: Abasy Atlas
Enriched processes: negative regulation of secondary metabolite biosynthetic process (GO:1900377, q = 4.6e-02)
Method: natural decomposition of the regulatory network into locally independent modules

Genes:
- qscR: quorum-sensing control repressor
